trityl chloride
Homo sapiens, Comparative Toxicogenomics Database, MeSH C003723

Interactions in context:
- trityl chloride inhibits the reaction [Metribolone results in increased activity of AR protein] (PMID 18324785)
